Relations of Homo sapiens NOX1 in HumanCyc, through Pathway Commons
The pairs below are inferred automatically from reactions and complexes. Any citations are for those, not for the pair itself.

NOX1 catalyses a step that follows the step catalysed by DNM1; DNM1L; DNM2; DNM3; LHPP; LSG1; MTG1; NADK [PMID 11594753]; NAXD [PMID 21994945]; NNT [PMID 10673423]; NTPCR [PMID 17291528]; PPA1; PPA2; PRUNE1.
NOX1 catalyses a step that precedes the step catalysed by CAT [PMID 10666617, 12872997]; EPX; GPX1 [PMID 5549561, 8204670]; GPX2 [PMID 8428933]; GPX3 [PMID 3619451, 3668526]; GPX5; GPX6; GPX7 [PMID 22157330]; GPX8; LPO; PRDX1; PRDX2; PXDN; PXDNL; TPO.
NOX1 controls consumption of NAD(P)H; dioxygen [PMID 12716910, 15824103, 16329988, 16507994, 16636067, 16762923 and 3 more]; hydron.
NOX1 controls production of hydrogen peroxide.